Gpatch2 mouse PMID:36973252
Organism: Mus musculus
Type: Gene Ontology causal activity model
Gene products: Gpatch2

Activities:
1. activity of Gpatch2 [mutant phenotype: PMID 36973252]
   is causally upstream of or within cell population proliferation [mutant phenotype: PMID 36973252]

2. activity of Gpatch2 [direct assay: PMID 36973252]
   occurs in: testis [PMID 36973252]